Key contributions of the UPS to the regulation of the NFKB signaling pathway in response to LPS
The Ubiquitin–Proteasome System in Immune Cells. Gonca Çetin, et al. Biomolecules. 2021 Jan;11(1):60. PMC7824874, F2

Key contributions of the UPS to the regulation of the NF-κB signaling pathway in response to LPS. Depicted is the NF-B pathway emanating from the cell surface receptor TLR4 upon LPS binding. NF-κB signalling relies on the upstream E3 ubiquitin ligase TRAF6 which catalyzes K63-linked polyubiquitin chains which themselves activate the TAK kinase complex. Activated TAK1 phosphorylates the downstream heterotrimeric IKK kinase complex whose full activation further requires the generation of Met1-linked linear polyubiquitin chains by LUBAC. Once activated, IKK promotes the phosphorylation of κBα and its subsequent proteasomal degradation following its K48-ubiquitination by SCFTRCP, thereby allowing NF-κB nuclear translocation. Genes induced by NF-κB include those coding for deubiquitinating enzymes Otulin and A20 which ensure a negative feedback loop by trimming linear and K63-polyubiquitin chains.

Automatic matches of the figure's words to Homo sapiens gene names (unchecked): TLR4, TRAF6, MYD88, OTULIN, TNF
Automatic matches of the figure's words to Mus musculus gene names (unchecked): Traf6, Myd88, Otulin, Tab2, Tab3, Tnf
